Complex: Nlrp3-Txnip inflammasome complex
Organism: Mus musculus
Source: CORUM 5.0

Subunits:
Casp1
Nlrp3
Pycard
Txnip